GSTT1 (Homo sapiens): relations recorded in Comparative Toxicogenomics Database
Gene-to-gene relations here were derived automatically, often by joining two papers through a shared chemical. They need not mean that one gene acts on the other.

GSTT1 catalyses a step that follows the step catalysed by ABCC1 [PMID 12485947, 12504668, 14727918, 15498506, 15561710, 15845416 and 1 more]; ABCC2 [PMID 21504230, 31348918]; ABCG2 [PMID 14727918, 20332504]; AKR7A2 [PMID 14727918, 22001351]; AS3MT [PMID 17431481, 22005461, 22868225, 24845704, 32650499]; ATP7B [PMID 14727918, 24368744]; BMI1 [PMID 14727918, 21445297]; CXCL8 [PMID 14727918, 28238931]; CYP1A1 [PMID 14727918, 35395335]; CYP1A2 [PMID 14727918, 31102647]; CYP2C19 [PMID 14727918, 31102647]; CYP2D6 [PMID 14727918, 31102647]; CYP2E1 [PMID 2049229, 3395122, 3584929, 6713598, 8354023, 8387297 and 6 more]; CYP3A4 [PMID 14727918, 25451576, 27485346, 31102647]; CYP3A5 [PMID 14727918, 26302866]; EPHX1 [PMID 19131562, 21402133]; EPO [PMID 14727918, 22013135]; GCLC [PMID 12504668, 14727918, 17724089, 18556457, 21728338, 21833590]; GCLM [PMID 14727918, 17724089, 32715377]; GSK3B [PMID 14727918, 25246272]; GSTA1 [PMID 14727918, 16890185]; GSTM1 [PMID 14727918, 17431481, 21925487, 25420021, 32650499]; GSTO2 [PMID 17431481, 32650499]; HMOX1 [PMID 14727918, 15602829]; IL1B [PMID 10802230, 14727918].
GSTT1 catalyses a step that follows the step catalysed by INS [PMID 14727918, 26739624]; KLF4 [PMID 14727918, 21833590]; LDLR [PMID 11841793, 12107554]; MPO [PMID 14727918, 31288001]; MTR [PMID 17431481, 28889078]; MYC [PMID 12226097, 14727918]; N6AMT1 [PMID 17431481, 21193388, 23665909]; NFE2L2 [PMID 11287661, 14727918, 19608619, 20124447, 22546375, 24211276 and 3 more]; NNMT [PMID 14727918, 31909875]; NQO1 [PMID 14727918, 19608619, 21034357]; PARK7 [PMID 14727918, 18331584]; PDGFRB [PMID 14727918, 29857117]; PON1 [PMID 14727918, 20079818]; PON3 [PMID 14727918, 20079818]; PTMA [PMID 14727918, 19442654]; RFK [PMID 14727918, 21308351]; SLC2A1 [PMID 17064664, 17431481]; SLC39A2 [PMID 14727918, 18385089]; SLCO1B1 [PMID 14727918, 16479312, 17431481, 21504230, 23564645, 23970802]; SLCO1B3 [PMID 17369605, 21504230, 25456266, 26134461]; SNCA [PMID 14727918, 27026137, 27424009]; SOD2 [PMID 14727918, 15130278]; TGFB1 [PMID 11260395, 14727918, 14732287, 34769192]; TNF [PMID 9535218, 10802230, 14727918, 20626112, 27793764]; TP53 [PMID 12967322, 14727918].
GSTT1 catalyses a step that follows the step catalysed by TYR [PMID 14727918, 20685355].
GSTT1 catalyses a step that precedes the step catalysed by ABCC4 [PMID 24870404, 27659809, 32650499]; AS3MT [PMID 22868225, 22955273, 25194983, 25349987, 32650499]; CYP2D6 [PMID 10780264, 15935803, 21402134]; CYP2E1 [PMID 15051535, 15935803]; CYP3A4 [PMID 15935803, 21402134]; CYP3A5 [PMID 15935803, 21402134]; EPHX1 [PMID 10511268, 15935803]; GSTA1 [PMID 15935803, 20100551]; GSTM1 [PMID 10511268, 15935803, 17056211, 20100551, 21300142]; GSTO1 [PMID 12928150, 15929903, 16930657, 32650499]; MPO [PMID 1666626, 15935803]; N6AMT1 [PMID 21193388, 32650499]; NQO1 [PMID 10780264, 12798093, 15935803]; PNPLA6 [PMID 15935803, 20603202].
GSTT1 changes the state of A2M [PMID 23896426, 25728017]; ABLIM1 [PMID 25728017, 28903495]; ACP1 [PMID 25728017, 28903495]; ADCYAP1R1 [PMID 25728017, 28903495]; ADD1 [PMID 25728017, 28903495]; ADGRB2 [PMID 25728017, 28903495]; ADGRL1 [PMID 25728017, 28903495]; AFF4 [PMID 25728017, 28903495]; AGPAT5 [PMID 25728017, 28903495]; AGT [PMID 23896426, 25728017, 26111765]; AGTPBP1 [PMID 25728017, 28903495]; AHR [PMID 17956617, 32734539]; AKR1C1 [PMID 25728017, 28903495]; AKR1C2 [PMID 25728017, 28903495]; ALB [PMID 1638689, 10511253, 15895243, 15935803, 17366815, 23896426 and 3 more]; ALCAM [PMID 25728017, 28903495]; ALDH3B1 [PMID 20699116, 25728017]; AMN1 [PMID 25728017, 28903495]; ANK2 [PMID 25728017, 28903495]; ANK3 [PMID 25728017, 28903495]; ANKRD12 [PMID 25728017, 28903495]; ANXA2 [PMID 23896426, 25728017]; AP2A1 [PMID 25728017, 28903495]; AP2B1 [PMID 25728017, 28903495]; APBA2 [PMID 25728017, 28903495].
GSTT1 changes the state of APCS [PMID 23896426, 25728017]; APLP2 [PMID 25728017, 28903495]; APOA1 [PMID 23896426, 25728017]; APOA2 [PMID 23896426, 25728017]; APP [PMID 12182891, 15707952, 15935803, 19515364, 21440049, 21967774 and 5 more]; ARHGAP1 [PMID 25728017, 28903495]; ARHGEF12 [PMID 25728017, 28903495]; ARL1 [PMID 25728017, 28903495]; ARL5A [PMID 25728017, 28903495]; ARMC8 [PMID 25728017, 28903495]; ATF2 [PMID 25728017, 28903495]; ATP2B4 [PMID 25728017, 28903495]; ATP5F1C [PMID 25728017, 28903495]; ATXN2 [PMID 25728017, 28903495]; AUTS2 [PMID 25728017, 28903495]; AZGP1 [PMID 23896426, 25728017]; B3GALNT1 [PMID 25728017, 28903495]; BAG6 [PMID 25728017, 28903495]; BBX [PMID 25728017, 28903495]; BCORL1 [PMID 25728017, 28903495]; BGLAP [PMID 25728017, 31756223]; BLOC1S6 [PMID 25728017, 28903495]; BTBD10 [PMID 25728017, 28903495]; BTBD8 [PMID 25728017, 28903495]; C3 [PMID 23896426, 25728017].
GSTT1 changes the state of CABYR [PMID 25728017, 28903495]; CACHD1 [PMID 25728017, 28903495]; CADM3 [PMID 25728017, 28903495]; CADPS [PMID 25728017, 28903495]; CALML5 [PMID 23896426, 25728017]; CAMK2D [PMID 25728017, 28903495]; CAMK2G [PMID 25728017, 28903495]; CAMLG [PMID 25728017, 28903495]; CASP1 [PMID 18403674, 18604214, 23747713]; CASP14 [PMID 23896426, 25728017]; CASP3 [PMID 19515364, 21967774, 25728017, 29115570, 30738203, 33242459 and 2 more]; CASP6 [PMID 21912678, 32650499]; CASP9 [PMID 19515364, 21967774, 25728017, 29115570]; CBLB [PMID 25728017, 28903495]; CCL2 [PMID 15935803, 19158351, 23747713, 36416909]; CCL3 [PMID 15935803, 36416909]; CCSER2 [PMID 25728017, 28903495]; CD200 [PMID 25728017, 28903495]; CDC16 [PMID 25728017, 28903495]; CEP57 [PMID 25728017, 28903495]; CHD3 [PMID 25728017, 28903495]; CHID1 [PMID 25728017, 28903495]; CHL1 [PMID 25728017, 28903495]; CHMP3 [PMID 25728017, 28903495]; CHST11 [PMID 25728017, 28903495].
GSTT1 changes the state of CLASP2 [PMID 25728017, 28903495]; CLIP2 [PMID 25728017, 28903495]; CLSTN1 [PMID 25728017, 28903495]; CLTA [PMID 25728017, 28903495]; CMC2 [PMID 25728017, 28903495]; COA8 [PMID 25728017, 28903495]; COX20 [PMID 25728017, 28903495]; CP [PMID 15703452, 23896426, 25728017]; CRACD [PMID 25728017, 28903495]; CRELD1 [PMID 25728017, 28903495]; CSTA [PMID 23896426, 25728017]; CTNND1 [PMID 25728017, 28903495]; CXCL8 [PMID 15935803, 36416909]; CYP1A1 [PMID 17956617, 32734539]; DAAM1 [PMID 25728017, 28903495]; DAPK1 [PMID 25728017, 28903495]; DCD [PMID 23896426, 25728017]; DENND5A [PMID 25728017, 28903495]; DERL1 [PMID 25728017, 28903495]; DGUOK [PMID 25728017, 28903495]; DMAC2 [PMID 25728017, 28903495]; DMD [PMID 25728017, 28903495]; DMTN [PMID 25728017, 28903495]; DNAAF9 [PMID 25728017, 28903495]; DSG1 [PMID 23896426, 25728017].
GSTT1 changes the state of DSP [PMID 23896426, 25728017]; DST [PMID 25728017, 28903495]; EBF3 [PMID 25728017, 28903495]; EEF1D [PMID 25728017, 28903495]; EGLN1 [PMID 25728017, 28903495]; EHBP1 [PMID 25728017, 28903495]; ELAVL2 [PMID 25728017, 28903495]; ELOC [PMID 25728017, 28903495]; EP300 [PMID 24632381, 27084675]; EPB41 [PMID 25728017, 28903495]; EPB41L3 [PMID 25728017, 28903495]; EPS15L1 [PMID 25728017, 28903495]; ESR1 [PMID 20574910, 32734539]; EXOC7 [PMID 25728017, 28903495]; F2 [PMID 23896426, 25728017]; FABP5 [PMID 23896426, 25728017]; FAM131A [PMID 25728017, 28903495]; FAM171B [PMID 25728017, 28903495]; FAS [PMID 16039944, 19515364, 21967774]; FCHSD2 [PMID 25728017, 28903495]; FER [PMID 25728017, 28903495]; FGFR1OP2 [PMID 25728017, 28903495]; FHL1 [PMID 25728017, 28903495]; FHOD3 [PMID 25728017, 28903495]; FLNA [PMID 25728017, 28903495].
GSTT1 changes the state of FLOT2 [PMID 25728017, 28903495]; FLVCR1 [PMID 25728017, 28903495]; FNBP1L [PMID 25728017, 28903495]; FNTA [PMID 25728017, 28903495]; G3BP2 [PMID 25728017, 28903495]; GAPDH [PMID 23896426, 25728017]; GC [PMID 23896426, 25728017]; GCG [PMID 25463530, 32734539]; GMFB [PMID 25728017, 28903495]; GNAS [PMID 25728017, 28903495]; GNRHR [PMID 15935803, 18282756]; GOLGA4 [PMID 25728017, 28903495]; GPM6B [PMID 25728017, 28903495]; GRIA1 [PMID 25728017, 28903495]; GSK3B [PMID 25728017, 28903495]; GSTA4 [PMID 25728017, 28903495]; HBB [PMID 23896426, 25728017]; HGSNAT [PMID 25728017, 28903495]; HIKESHI [PMID 25728017, 28903495]; HMGCS1 [PMID 25728017, 28903495]; HMOX1 [PMID 17244614, 19515364, 21967774]; HNRNPC [PMID 25728017, 28903495]; HNRNPD [PMID 25728017, 28903495]; HNRNPM [PMID 25728017, 28903495]; HNRNPR [PMID 25728017, 28903495].
GSTT1 changes the state of HP [PMID 23896426, 25728017]; HPRT1 [PMID 16949064, 20017413, 20853577]; HPX [PMID 23896426, 25728017]; HRAS [PMID 25728017, 28903495]; HRG [PMID 23896426, 25728017]; HRH3 [PMID 15935803, 16616493]; HRNR [PMID 23896426, 25728017]; HSF1 [PMID 17244614, 19515364, 21967774]; HSPA1A [PMID 17244614, 19515364, 21967774]; HSPH1 [PMID 25728017, 28903495]; IARS1 [PMID 25728017, 28903495]; IDI1 [PMID 25728017, 28903495]; IGF1 [PMID 31923581, 32734539]; IGF2BP2 [PMID 25728017, 28903495]; IGH [PMID 23896426, 25728017]; IGHA1 [PMID 23896426, 25728017]; IGHG4 [PMID 23896426, 25728017]; IGHM [PMID 23896426, 25728017]; IGKV3-20 [PMID 23896426, 25728017]; IGKV3D-15 [PMID 23896426, 25728017]; IL12B [PMID 15935803, 36416909]; IL1B [PMID 18403674, 18604214, 19515364, 20600710, 21051542, 21967774 and 2 more]; IL1RN [PMID 23747713, 36850003]; IL6 [PMID 23747713, 36850003]; INIP [PMID 25728017, 28903495].
GSTT1 changes the state of INPP4A [PMID 25728017, 28903495]; ISCU [PMID 25728017, 28903495]; ITIH4 [PMID 23896426, 25728017]; JCHAIN [PMID 23896426, 25728017]; JUP [PMID 23896426, 25728017]; KDM1A [PMID 25728017, 28903495]; KHDRBS3 [PMID 25728017, 28903495]; KIAA1191 [PMID 25728017, 28903495]; KIDINS220 [PMID 25728017, 28903495]; KIF21A [PMID 25728017, 28903495]; KIF2A [PMID 25728017, 28903495]; KIF5C [PMID 25728017, 28903495]; KMT2E [PMID 25728017, 28903495]; KMT5B [PMID 25728017, 28903495]; KNG1 [PMID 23896426, 25728017]; KRT1 [PMID 23896426, 25728017]; KRT10 [PMID 23896426, 25728017]; KRT14 [PMID 23896426, 25728017]; KRT15 [PMID 23896426, 25728017]; KRT16 [PMID 23896426, 25728017]; KRT17 [PMID 23896426, 25728017]; KRT2 [PMID 23896426, 25728017]; KRT5 [PMID 23896426, 25728017]; KRT6B [PMID 23896426, 25728017]; KRT6C [PMID 23896426, 25728017].
GSTT1 changes the state of KRT9 [PMID 23896426, 25728017]; KYAT3 [PMID 25728017, 28903495]; LCORL [PMID 25728017, 28903495]; LEP [PMID 25463530, 32734539]; LHPP [PMID 25728017, 28903495]; LIFR [PMID 25728017, 28903495]; LIMCH1 [PMID 25728017, 28903495]; LRRC27 [PMID 25728017, 28903495]; LRRFIP2 [PMID 25728017, 28903495]; LRRN3 [PMID 25728017, 28903495]; LSS [PMID 25728017, 28903495]; LYZ [PMID 27084675, 28625800]; MACIR [PMID 25728017, 28903495]; MAGI1 [PMID 25728017, 28903495]; MAP4 [PMID 25728017, 28903495]; MAP4K4 [PMID 25728017, 28903495]; MARCHF7 [PMID 25728017, 28903495]; MARK3 [PMID 25728017, 28903495]; MARK4 [PMID 25728017, 28903495]; MAST1 [PMID 25728017, 28903495]; MATR3 [PMID 25728017, 28903495]; MAZ [PMID 25728017, 28903495]; MECP2 [PMID 25728017, 28903495]; MED10 [PMID 25728017, 28903495]; MED31 [PMID 25728017, 28903495].
GSTT1 changes the state of MEGF8 [PMID 25728017, 28903495]; METTL26 [PMID 25728017, 28903495]; METTL5 [PMID 25728017, 28903495]; MFF [PMID 25728017, 28903495]; MIR9-1HG [PMID 25728017, 28903495]; MLH1 [PMID 25728017, 28903495]; MME [PMID 19515364, 21967774, 25673500, 25728017]; MMP24 [PMID 25728017, 28903495]; MOB4 [PMID 25728017, 28903495]; MRPS11 [PMID 25728017, 28903495]; MRPS18C [PMID 25728017, 28903495]; MSI1 [PMID 25728017, 28903495]; MSL1 [PMID 25728017, 28903495]; MTA1 [PMID 25728017, 28903495]; MTDH [PMID 25728017, 28903495]; MTIF3 [PMID 25728017, 28903495]; MXRA7 [PMID 25728017, 28903495]; MYL6 [PMID 25728017, 28903495]; NAT1 [PMID 19515364, 20591428, 21967774]; NCDN [PMID 25728017, 28903495]; NCKAP1 [PMID 25728017, 28903495]; NCOA1 [PMID 25728017, 28903495]; NEDD4L [PMID 25728017, 28903495]; NENF [PMID 25728017, 28903495]; NEO1 [PMID 25728017, 28903495].
GSTT1 changes the state of NEPRO [PMID 25728017, 28903495]; NFE2L2 [PMID 24632381, 27084675]; NLGN2 [PMID 25728017, 28903495]; NLGN3 [PMID 25728017, 28903495]; NOVA1 [PMID 25728017, 28903495]; NPR2 [PMID 25728017, 28903495]; NR3C1 [PMID 15935803, 17822897]; NRCAM [PMID 25728017, 28903495]; NREP [PMID 25728017, 28903495]; NRXN1 [PMID 25728017, 28903495]; NRXN2 [PMID 25728017, 28903495]; NRXN3 [PMID 25728017, 28903495]; NT5C2 [PMID 25728017, 28903495]; NTRK2 [PMID 25728017, 28903495]; OCRL [PMID 25728017, 28903495]; OLA1 [PMID 25728017, 28903495]; ORC4 [PMID 25728017, 28903495]; ORM1 [PMID 23896426, 25728017]; ORM2 [PMID 23896426, 25728017]; OS9 [PMID 25728017, 28903495]; OSBPL9 [PMID 25728017, 28903495]; OXR1 [PMID 25728017, 28903495]; PAFAH1B1 [PMID 25728017, 28903495]; PAPOLA [PMID 25728017, 28903495]; PAQR3 [PMID 25728017, 28903495].
GSTT1 changes the state of PARK7 [PMID 19515364, 21967774, 23792957]; PARP1 [PMID 15826604, 15935803, 19515364, 21967774, 23747713, 25728017 and 2 more]; PCM1 [PMID 25728017, 28903495]; PDCD4 [PMID 25728017, 28903495]; PDE9A [PMID 25728017, 28903495]; PI4KB [PMID 25728017, 28903495]; PIGX [PMID 25728017, 28903495]; PIP [PMID 23896426, 25728017]; PITHD1 [PMID 25728017, 28903495]; PKIA [PMID 25728017, 28903495]; PLG [PMID 15935803, 30213540]; PLGRKT [PMID 25728017, 28903495]; PLXNB2 [PMID 25728017, 28903495]; PNISR [PMID 25728017, 28903495]; POLDIP3 [PMID 25728017, 28903495]; POSTN [PMID 25728017, 28903495]; PPP2R3C [PMID 25728017, 28903495]; PPP2R5C [PMID 25728017, 28903495]; PPP6C [PMID 25728017, 28903495]; PREPL [PMID 25728017, 28903495]; PRL [PMID 25728017, 32004626]; PRMT9 [PMID 25728017, 28903495]; PSMA5 [PMID 25728017, 28903495]; PSMB7 [PMID 25728017, 28903495]; PSMD13 [PMID 25728017, 28903495].
GSTT1 changes the state of PTK2 [PMID 15276415, 15826604, 15935803, 16823075, 19465042, 19515364 and 6 more]; PTPMT1 [PMID 25728017, 28903495]; PTPRF [PMID 25728017, 28903495]; PTS [PMID 25728017, 28903495]; PUF60 [PMID 25728017, 28903495]; PYCARD [PMID 23747713, 29960001]; PZP [PMID 23896426, 25728017]; R3HDM2 [PMID 25728017, 28903495]; RAB1A [PMID 25728017, 28903495]; RAB30 [PMID 25728017, 28903495]; RAB3GAP1 [PMID 25728017, 28903495]; RAD23B [PMID 25728017, 28903495]; RALGDS [PMID 25728017, 28903495]; RALGPS1 [PMID 25728017, 28903495]; RAN [PMID 25728017, 28903495]; RAP1B [PMID 25728017, 28903495]; RBM12 [PMID 25728017, 28903495]; RBM26 [PMID 25728017, 28903495]; RBM5 [PMID 25728017, 28903495]; RBM6 [PMID 25728017, 28903495]; RFX3 [PMID 25728017, 28903495]; RLIG1 [PMID 25728017, 28903495]; RNF146 [PMID 25728017, 28903495]; RNF38 [PMID 25728017, 28903495]; RNMT [PMID 25728017, 28903495].
GSTT1 changes the state of RPRD2 [PMID 25728017, 28903495]; RPS6KA2 [PMID 25728017, 28903495]; RPS6KL1 [PMID 25728017, 28903495]; RSPRY1 [PMID 25728017, 28903495]; RTN4 [PMID 25728017, 28903495]; RUFY1 [PMID 25728017, 28903495]; RUNX1T1 [PMID 25728017, 28903495]; S100A9 [PMID 23896426, 25728017]; S100B [PMID 19515364, 21967774, 30076900]; SAP30BP [PMID 25728017, 28903495]; SAT2 [PMID 25728017, 28903495]; SBF1 [PMID 25728017, 28903495]; SCG3 [PMID 25728017, 28903495]; SDHC [PMID 25728017, 28903495]; SEC31A [PMID 25728017, 28903495]; SELENOP [PMID 16451871, 19515364, 21967774, 23896426, 25728017]; SEMA6A [PMID 25728017, 28903495]; SERPINA1 [PMID 23896426, 25728017]; SERPINA3 [PMID 23896426, 25728017]; SERPINB3 [PMID 23896426, 25728017]; SERPINE1 [PMID 25463530, 32734539]; SEZ6L [PMID 25728017, 28903495]; SFXN1 [PMID 25728017, 28903495]; SH3KBP1 [PMID 25728017, 28903495]; SHC3 [PMID 25728017, 28903495].
GSTT1 changes the state of SHKBP1 [PMID 25728017, 28903495]; SKA2 [PMID 25728017, 28903495]; SLC22A4 [PMID 19515364, 21967774, 25490951]; SMIM7 [PMID 25728017, 28903495]; SMPD4 [PMID 25728017, 28903495]; SMR3B [PMID 23896426, 25728017]; SNAP25 [PMID 25728017, 28903495]; SNRPA1 [PMID 25728017, 28903495]; SNW1 [PMID 25728017, 28903495]; SPATS2L [PMID 25728017, 28903495]; SPTAN1 [PMID 25728017, 28903495]; SQSTM1 [PMID 25728017, 28903495]; SS18L1 [PMID 25728017, 28903495]; ST8SIA2 [PMID 25728017, 28903495]; STARD3NL [PMID 25728017, 28903495]; STAU2 [PMID 25728017, 28903495]; SYNE2 [PMID 25728017, 28903495]; TAC1 [PMID 25728017, 28903495]; TACC2 [PMID 25728017, 28903495]; TAF2 [PMID 25728017, 28903495]; TAGLN3 [PMID 25728017, 28903495]; TBC1D7 [PMID 25728017, 28903495]; TCF12 [PMID 25728017, 28903495]; TCP1 [PMID 25728017, 28903495]; TERF1 [PMID 25728017, 28903495].
GSTT1 changes the state of TF [PMID 10798623, 15703452, 19515364, 21792595, 21967774, 23896426 and 1 more]; TGFB1 [PMID 23747713, 27542954]; THRB [PMID 28973306, 32734539]; TIA1 [PMID 25728017, 28903495]; TM7SF3 [PMID 25728017, 28903495]; TM9SF3 [PMID 25728017, 28903495]; TMEM14A [PMID 25728017, 28903495]; TMEM263 [PMID 25728017, 28903495]; TMEM9B [PMID 25728017, 28903495]; TMOD2 [PMID 25728017, 28903495]; TNF [PMID 15935803, 19515364, 20600710, 21967774, 36416909]; TNK2 [PMID 25728017, 28903495]; TP53 [PMID 15240786, 15935803, 16097394, 19131562, 19862502, 25728017 and 2 more]; TPD52L2 [PMID 25728017, 28903495]; TRAK2 [PMID 25728017, 28903495]; TRAPPC12 [PMID 25728017, 28903495]; TRIM16 [PMID 25728017, 28903495]; TRPA1 [PMID 16949064, 21591660]; TSC2 [PMID 25728017, 28903495]; TSG101 [PMID 25728017, 28903495]; TSPAN5 [PMID 25728017, 28903495]; TTL [PMID 25728017, 28903495]; TXN [PMID 18321861, 19515364, 21967774]; U2AF1 [PMID 25728017, 28903495]; UBE2B [PMID 25728017, 28903495].
GSTT1 changes the state of UBE2J2 [PMID 25728017, 28903495]; UBE2K [PMID 25728017, 28903495]; UBE2Q2 [PMID 25728017, 28903495]; UBE2R2 [PMID 25728017, 28903495]; UBE2V1 [PMID 25728017, 28903495]; UBFD1 [PMID 25728017, 28903495]; UPF3A [PMID 25728017, 28903495]; UQCRB [PMID 25728017, 28903495]; USP10 [PMID 25728017, 28903495]; USP12 [PMID 25728017, 28903495]; USP32 [PMID 25728017, 28903495]; VAV2 [PMID 25728017, 28903495]; VCAN [PMID 25728017, 28903495]; VEGFA [PMID 25728017, 28903495]; WIPI2 [PMID 25728017, 28903495]; WNK1 [PMID 25728017, 28903495]; WRAP73 [PMID 25728017, 28903495]; YBX1 [PMID 25728017, 28903495]; ZC3H7A [PMID 25728017, 28903495]; ZCCHC17 [PMID 25728017, 28903495]; ZFAND1 [PMID 25728017, 28903495]; ZFAND3 [PMID 25728017, 28903495]; ZFAND5 [PMID 25728017, 28903495]; ZFAND6 [PMID 25728017, 28903495]; ZFYVE27 [PMID 25728017, 28903495].
GSTT1 changes the state of ZIM2 [PMID 25728017, 28903495]; ZMIZ1 [PMID 25728017, 28903495].
GSTT1 controls consumption of 1,2-dibromoethane [PMID 8565128, 21781954]; 1,2-epoxy-3-(4-nitrophenoxy)propane [PMID 1848757, 9854036, 14508638, 15683365, 15882759, 17827337 and 2 more]; Arsenic [PMID 24511153, 25876999, 27327299, 32650499]; acrylamide [PMID 19131562]; benzene [PMID 10780264, 15226677, 15533900, 15935803, 17885617, 20100551 and 2 more]; bromodichloromethane [PMID 12588193]; bromomethane [PMID 11305778]; busulfan [PMID 21215809]; carbon disulfide [PMID 17333241]; carmustine [PMID 11841793]; chloromethane [PMID 11218045, 11305778]; cumene hydroperoxide [PMID 19664997]; dibromomethane [PMID 8565128, 11511186, 14727918]; dichloromethane [PMID 1848757, 7979958, 8670055, 9854036, 11446825, 11453994 and 5 more]; diepoxybutane [PMID 7578934, 8565128]; dimethylarsinic acid [PMID 17431481]; glutathione [PMID 14727918]; insecticide [PMID 15103050]; methylarsonic acid [PMID 17431481]; microcystin RR [PMID 23538035]; microcystin-LR [PMID 21504230]; p-nitrobenzyl chloride [PMID 1848757, 9854036, 15683365, 19664997]; parathion-methyl [PMID 15103050]; polycyclic arene [PMID 15122594].
GSTT1 controls expression of CRP [PMID 23484121].
GSTT1 controls production of 7,9-dihydro-1H-purine-2,6,8(3H)-trione [PMID 23747713]; Mercury [PMID 19515364, 21967774]; N-acetyl-S-phenyl-L-cysteine [PMID 15533900, 15935803, 20100551, 21300142, 30086327]; antioxidant [PMID 25420021]; benzene [PMID 15935803]; buta-1,3-diene [PMID 16949064]; dimethylarsinic acid [PMID 32650499]; lead(0) [PMID 25728017]; malonaldehyde [PMID 25728017]; methylarsonic acid [PMID 32650499]; muconic acid [PMID 10780264]; oxirane [PMID 17416773]; pesticide [PMID 32734539].
GSTT1 has its state changed by AQP7 [PMID 11972053, 32406909]; AQP9 [PMID 11972053, 19341753, 32406909]; AS3MT [PMID 28537708, 32406909]; CTSL [PMID 23968587, 32406909]; GSTO1 [PMID 16930657, 32406909]; PNP [PMID 12928150, 19248796, 32406909]; SLCO1B1 [PMID 16479312, 32406909].
GSTT1 is affected by 17beta-estradiol [PMID 14664709, 17404688, 23019147, 31614463]; 2-methylcholine [PMID 21179406]; 4,4'-sulfonyldiphenol [PMID 34186270]; 5-fluorouracil [PMID 15585135, 16803524]; Arsenic [PMID 25304211]; Arsenic Trioxide [PMID 20458559]; CH-223191 [PMID 28655636]; aflatoxin B1 [PMID 22100608, 27153756]; arsenite(3-) [PMID 32406909]; benzo[a]pyrene [PMID 27901495]; birabresib [PMID 33806232]; bisphenol A [PMID 30903817]; carbamazepine [PMID 24752500]; chenodeoxycholic acid [PMID 33819548]; cyclosporin A [PMID 19770486, 20106945, 23308384, 23830897, 25562108]; deoxycholic acid [PMID 33819548]; diclofenac [PMID 24752500, 27183920]; disodium selenite [PMID 16705456, 24383545]; glycochenodeoxycholic acid [PMID 33819548]; glycocholic acid [PMID 33819548]; glycodeoxycholic acid [PMID 33819548]; lead(0) [PMID 19921347]; lipopolysaccharide [PMID 24001438]; nickel atom [PMID 24768652]; obeticholic acid [PMID 27939613].
GSTT1 is affected by paracetamol [PMID 29067470, 33819548]; pesticide [PMID 29052146]; potassium dichromate [PMID 18332044]; progesterone [PMID 17404688]; quercetin [PMID 22830632]; senecionine [PMID 26100227]; sulforaphane [PMID 20442190]; tartrazine [PMID 33819548]; thimerosal [PMID 27188386]; triclosan [PMID 33819548]; valproic acid [PMID 23179753, 25979313, 29154799]; xanthohumol [PMID 23085367].
GSTT1 is in a complex with G3BP1.